Reaction: hexadecanoyl-CoA (MNXM1106160) + [myelin proteolipid] (MNXM19499) = Myelin proteolipid O-palmitoylprotein (MNXM20288) + CoA (MNXM727276)
Not balanced or not checked.

The same reaction in each source database:
- MetaCyc: palmitoyl-CoA + [myelin proteolipid] => O-palmitoyl-[myelin proteolipid] + coenzyme A

Names: [myelin-proteolipid] O-palmitoyltransferase
EC numbers: 2.3.1.100 ([myelin-proteolipid] O-palmitoyltransferase)
Source identifiers: MetaCyc 2.3.1.100-RXN
MetaNetX MNXR115056
